Organism: Catharanthus roseus (Madagascar periwinkle) (Vinca rosea)

Sub-pathway: S-adenosylmethioninamine from S-adenosyl-L-methionine
Step 1 of 1: S-adenosylmethionine decarboxylase proenzyme, gene SAMDC, UniProt Q42679, EC 4.1.1.50
  S-adenosyl-L-methionine + H(+) = S-adenosyl 3-(methylsulfanyl)propylamine + CO2 [RHEA:15981]
  Cofactors: pyruvate

Pathway: S-adenosylmethioninamine biosynthesis (amine and polyamine biosynthesis) in Catharanthus roseus (Madagascar periwinkle) (Vinca rosea).
